Compound: D-Alanyl-(R)-lactate
KEGG compound C19694
Also called: D-Alanyl-D-lactate; (2R)-2-(D-Alanyloxy)propanoic acid; (R)-2-[(R)-2-Aminopropanoyloxy]propanoic acid

## Properties
- Formula: C6H11NO4
- Exact mass: 161.0688
- Mol weight: 161.16

## Reactions
- D-Alanine + (R)-Lactate + ATP <=> D-Alanyl-(R)-lactate + ADP + Orthophosphate (R09588, EC 6.1.2.1)

## Pathways
- Vancomycin resistance (map01502)

## Cross-references
- CAS: 136577-07-6
- PubChem: 135626162
